MNXR142758: DM dgpi prot cho

Reaction: Deacylated-glycophosphatidylinositol (GPI)-anchored protein (MNXM164726) [side 1] = Deacylated-glycophosphatidylinositol (GPI)-anchored protein (MNXM164726) [side 2]
Mass and charge balanced. Transport between compartments.
Compounds:
- Deacylated-glycophosphatidylinositol (GPI)-anchored protein (MNXM164726; biggM:dgpi_prot_cho)

The same reaction in each source database:
- BiGG DM_dgpi_prot_cho_r (DM dgpi prot cho): Deacylated-glycophosphatidylinositol (GPI)-anchored protein [model boundary] = Deacylated-glycophosphatidylinositol (GPI)-anchored protein [endoplasmic reticulum]
